(2R,3S)-2-Alkyl-3-hydroxyalkanoate
KEGG compound C21645

## Reactions
(2R,3S)-2-Alkyl-3-hydroxyalkanoate + NADP+ <=> (R)-2-Alkyl-3-oxoalkanoate + NADPH + H+ (R11774, EC 1.1.1.412)
(2R,3S)-2-Alkyl-3-hydroxyalkanoate + ATP <=> cis-3-Alkyl-4-alkyloxetan-2-one + AMP + Diphosphate (R11775, EC 6.1.3.1)
